EC 3.5.1.23: ceramidase (BRENDA) (part 6 of 10)
Reaction: a ceramide + H2O = a carboxylate + sphingosine

Protein in Rattus norvegicus: studied in [Gatt 1966, Bawab 1999, Usta 2001, El Bawab 2001, Tani 2004, Olsson 2004, Duan 2007a, Novgorodov 2011, Thayyullathil 2011]; Asah2 (Q91XT9) [Mitsutake 2001, Galadari 2006, Zhu 2008, Inoue 2009, Ito 2014, Coant 2019]; albino Wistar rats [Abrahan 2010]; Asah1 (Q6P7S1) [Pizzirani 2013, Realini 2013, Li 2017]
Reaction and mechanism in Rattus norvegicus: a ceramide + H2O = a carboxylate + sphingosine (kinetic mechanism) [El Bawab 2001]; a ceramide + H2O = a carboxylate + sphingosine (catalytic mechanism) [Galadari 2006]; a ceramide + H2O = a carboxylate + sphingosine (neutral CDase contains a zinc ion in the active site that functions as a catalytic center, and the hydrolysis of the N-acyl linkage in ceramide proceeds through a mechanism that is similar to that described for zinc-dependent carboxypeptidase, reaction mechanism, overview) [Ito 2014]
Natural substrates and products in Rattus norvegicus: neutral ceramidase is involved in the regulation of ceramide-mediated signaling [Tani 2004]; the enzyme is important in digestion of sphingolipids [Olsson 2004]; neutral ceramidase is a key enzyme for hydrolysis of sphingomyelin in the gut [Duan 2007a]; ceramidase deacylates ceramide to form sphingosine [Zhu 2008]; ceramidase catalyzes the hydrolysis of ceramide to generate sphingosine and fatty acid, also found to catalyze the reverse reaction [Inoue 2009]; ceramide + H2O -> sphingosine + a fatty acid (product: sphongosine is an apoptosis mediator) [Abrahan 2010]; ceramide + H2O -> sphingosine + fatty acid [Novgorodov 2011]; N-acylsphingosine + H2O -> carboxylate + sphingosine (the carboxylate is a fatty acid) [Realini 2013]
Substrates and products in Rattus norvegicus: ceramide + H2O <=> sphingosine + fatty acid [Gatt 1966]; N-oleyldihydro-sphingosine + H2O <=> ? [Gatt 1966]; N-palmitoyldihydrosphingosine + H2O <=> ? [Gatt 1966]; N-palmitoylsphingosine + H2O <=> palmitic acid + sphingosine [Gatt 1966, El Bawab 2001]; N-stearoylsphingosine + H2O <=> stearic acid + sphingosine [Gatt 1966]; sphingosine + fatty acid <=> ceramide [Gatt 1966]; ceramide + H2O -> sphingosine + fatty acid (C16-ceramide) [Bawab 1999]; dihydro-C16-ceramide + H2O -> ? [Bawab 1999]; D-erythro-octadecanoyl-ceramide + H2O -> D-erythro-sphingosine + palmitic acid (mtCDase specifically hydrolyzes the D-erythro-isomer of ceramide, requirements for ceramide-enzyme interaction, ligand interaction with the enzyme occurs in a high affinity low specificity manner, in contrast to catalysis which is highly specific for D-erythro-ceramide but occurs with a lower affinity) [Usta 2001]; D-erythro-dihydrosphingosine + fatty acid -> ? (very low ceramide synthesis activity) [El Bawab 2001]; D-erythro-sphingosine + fatty acid -> ? (highest ceramide synthesis activity with D-erythro-sphingosine) [El Bawab 2001]; D-threo-sphingosine + fatty acid -> ? (low ceramide synthesis activity) [El Bawab 2001]; L-erythro-sphingosine + fatty acid -> ? (low ceramide synthesis activity) [El Bawab 2001]; L-threo-sphingosine + fatty acid -> ? (low ceramide synthesis activity) [El Bawab 2001]; no substrate in the ceramide synthesis reaction: palmitoyl-CoA [El Bawab 2001]; myristic acid + sphingosine -> N-myristoylsphingosine + H2O (highest ceramide synthesis activity with myristic acid) [El Bawab 2001]; N-acylsphingosine + H2O <=> a carboxylate + sphingosine (CDase cleaves the N-acyl linkage of ceramide into sphingosine and free fatty acid, brain CDase is able to catalyze the reverse reaction, i.e. ceramide synthesis) [El Bawab 2001]; 4-nitrobenzo-2-oxa-1,3-diazoyl-N-dodecanoylsphingosine + H2O -> 4-nitrobenzo-2-oxa-1,3-diazoyl-dodecanoic acid + sphingosine (much faster hydrolysis than of N-lauroylsphingosine) [Mitsutake 2001]; not: glycosphingolipids, e.g. GalCer, sulfatide, Galbeta(1-3)GalNAcbeta(1-4)(NeuAcalpha(2-3))Galbeta(1-4)Glcbeta(1-1)ceramide, sphingomyelin [Mitsutake 2001]; N-acylsphingosine + H2O -> a carboxylate + sphingosine (CDase catalyzes the hydrolysis of the N-acyl linkage of ceramide to produce sphingosine) [Mitsutake 2001]; N-lauroylsphingosine + H2O -> laurate + sphingosine (more efficient hydrolysis than of N-palmitoylsphingosine and N-stearoylsphingosine, less efficient hydrolysis than of 4-nitrobenzo-2-oxa-1,3-diazoyl-N-dodecanoylsphingosine) [Mitsutake 2001]
Substrates and products in Rattus norvegicus: N-palmitoylsphinganine + H2O -> palmitate + sphinganine (low hydrolysis rate) [Mitsutake 2001]; N-palmitoylsphingosine + H2O -> palmitate + sphingosine (less efficient hydrolysis than of N-lauroylsphingosine, more efficient hydrolysis than of N-stearoylsphingosine) [Mitsutake 2001]; N-stearoylsphinganine + H2O -> stearate + sphinganine (low hydrolysis rate) [Mitsutake 2001]; N-stearoylsphingosine + H2O -> stearate + sphingosine (less efficient hydrolysis than of N-lauroylsphingosine and N-palmitoylsphingosine) [Mitsutake 2001]; 4-nitrobenzo-2-oxa-1,3-diazoyl-N-dodecanoylsphingosine + H2O <=> 4-nitrobenzo-2-oxa-1,3-diazoyl-dodecanoic acid + sphingosine [Tani 2004]; the C-terminal residues Ile-758 and Phe-756 are essential for enzyme function, the C-terminal tail is indispensable for the correct folding, localization and enzyme activity [Tani 2004]; N-acylsphingosine + H2O -> a carboxylate + sphingosine (CDase cleaves the N-acyl linkage of ceramide to produce sphingosine and free fatty acid) [Tani 2004]; octanoyl-sphingosine + H2O -> octanoate + sphingosine [Olsson 2004]; palmitoyl-sphingosine + H2O -> palmitate + sphingosine [Olsson 2004]; D-erythro-4-nitrobenzo-2-oxa-1,3-diazole-C12-ceramide + H2O -> D-erythro-4-nitrobenzo-2-oxa-1,3-diazole-dodecanoic acid + ceramide [Galadari 2006]; palmitoyl-sphingosine + H2O <=> palmitate + sphingosine [Galadari 2006]; C12-4-nitrobenzo-2-oxa-1,3-diazole-ceramide + H2O -> ? (substrate activity assay) [Inoue 2009]; ceramide + H2O -> sphingosine + a fatty acid [Abrahan 2010]; D-erythro-dodecanoyl-7-nitrobenz-2-oxa-1,3-diazol-4-yl-ceramide + H2O <=> 12-[(7-nitro-2,1,3-benzoxadiazol-4-yl)amino]dodecanoic acid + sphingosine [Novgorodov 2011]; dihydro-N-myristoyl-D-erythro-sphingosine + H2O -> dihydro-D-erythro-sphingosine + myristate (55.9% hydrolysis compared to N-palmitoyl-D-erythro-sphingosine) [Thayyullathil 2011]; dihydro-N-palmitoyl-D-erythro-sphingosine + H2O -> dihydro-D-erythro-sphingosine + palmitate (4.5% hydrolysis compared to N-palmitoyl-D-erythro-sphingosine) [Thayyullathil 2011]; long chain dihydroceramide dihydro-hexanoyl-D-erythro-sphingosine is resistant to the enzyme [Thayyullathil 2011]; N-hexanoyl-D-erythro-sphingosine + H2O -> sphingosine + hexanoate (100.3% hydrolysis compared to N-palmitoyl-D-erythro-sphingosine) [Thayyullathil 2011]; N-lauroyl-D-erythro-sphingosine + H2O <=> sphingosine + dodecanoate (most efficient substrate, 293.2% hydrolysis compared to N-palmitoyl-D-erythro-sphingosine) [Thayyullathil 2011]
Substrates and products in Rattus norvegicus: N-lignoceroyl-D-erythro-sphingosine + H2O -> sphingosine + tetracosanoate (25.1% hydrolysis compared to N-palmitoyl-D-erythro-sphingosine) [Thayyullathil 2011]; N-myristoyl-D-erythro-sphingosine + H2O -> sphingosine + myristate (212.2% hydrolysis compared to N-palmitoyl-D-erythro-sphingosine) [Thayyullathil 2011]; N-palmitoyl-D-erythro-sphingosine + H2O <=> sphingosine + palmitate (100% hydrolysis) [Thayyullathil 2011]; N-stearoyl-D-erythro-sphingosine + H2O -> sphingosine + stearate (98.5% hydrolysis compared to N-palmitoyl-D-erythro-sphingosine) [Thayyullathil 2011]; N-lauroylceramide + H2O -> laureate + sphingosine [Pizzirani 2013]
Cofactors in Rattus norvegicus: coenzyme A-independent mechanism [El Bawab 2001]
Metals and ions in Rattus norvegicus: the ceramide synthesis activity is totally independent of stimulating cations [El Bawab 2001]; 112 kDa CDase from kidney is not activated by Ca2+ [Mitsutake 2001]; the enzyme is not affected by Ca2+, Mg2+, or Mn2+ [Olsson 2004]; Ca2+ (activates) [Galadari 2006]; Mg2+ (activates slightly) [Galadari 2006]; Mn2+ (activates slightly) [Galadari 2006]; Na+ (activates) [Galadari 2006]; Ca2+ [Inoue 2009]; Mg2+ [Inoue 2009]; Zn2+ [Inoue 2009]; Ca2+ (maximum stimulation at 5 mM Ca2+) [Thayyullathil 2011]; the enzyme is not affected by Li+, Na+, Mn2+ and Mg2+ [Thayyullathil 2011]; Zn2+ (neutral CDase contains a zinc ion in the active site that functions as a catalytic center) [Ito 2014]
Activators (+) in Rattus norvegicus: sodium cholate [Gatt 1966]; Triton X-100 [Gatt 1966]; phosphatidylglycerol [Bawab 1999]; phosphatidylserine [Bawab 1999]; ceramide-1-phosphate (stimulates) [Usta 2001]; sphingosine-1-phosphate (stimulates) [Usta 2001]; cardiolipin (activates the ceramidase activity by 2.5fold at 8-10 mol%, inhibits the ceramide synthesis activity, mechanism) [El Bawab 2001]; sodium cholate (112 kDa CDase from kidney, optimum concentration: 0.4-2%, 4-5fold activation) [Mitsutake 2001]; sodium taurodeoxycholate (112 kDa CDase from kidney, optimum concentration: 0.1-0.2%, 4-5fold activation) [Mitsutake 2001]; Triton X-100 (2fold activation at 0.1-0.2%, but inhibitory beyond the optimum concentration) [Mitsutake 2001]; 3-[(3-cholamidopropyl)dimethylammonio]-1-propanesulfonate (a bile salt analog) [Olsson 2004]; glycocholic acid [Olsson 2004]; the enzyme is stimulated by bile salts [Olsson 2004]; taurocholic acid [Olsson 2004]; cytokine (a cytokine mixture of interleukin-1beta, tumor necrose factor-alpha and interferon-gamma is used) [Zhu 2008]; paraquat [Abrahan 2010]; oxidized glutathione (activity is inhibited almost totally at 20 mM) [Thayyullathil 2011]; reduced glutathione [Thayyullathil 2011]
Inhibitors (-) in Rattus norvegicus: fatty acids [Gatt 1966]; laureate (at pH 5) [Gatt 1966]; palmitate (at pH 5) [Gatt 1966]; sphingosine [Gatt 1966, Bawab 1999]; Mn2+ [Bawab 1999]; (2S)-3-keto-dehydrosphingosine (mtCDase, weak inhibition) [Usta 2001]; (2S)-3-keto-hexadecanoyl-ceramide (mtCDase, IC50: 0.6 mol%) [Usta 2001]; (2S)-3-keto-sphinganine (mtCDase, IC50: 0.34 mol%) [Usta 2001]; 1-O-methyl-D-erythro-sphingosine (mtCDase, weak inhibition) [Usta 2001]; C18-ceramide (mtCDase, competitive inhibition, IC50: 0.62 mol%) [Usta 2001]; cis-D-erythro-sphingosine (mtCDase, weak inhibition) [Usta 2001]; D-erythro-dehydrosphingosine (mtCDase, IC50: 0.25 mol%) [Usta 2001]; D-erythro-sphinganine (mtCDase, IC50: 0.2 mol%) [Usta 2001]; D-erythro-sphingosine (IC50: 0.04 mol%, mt-CDase is inhibited by all stereoisomers of sphingosine with IC50 ranging from 0.04 to 0.14 mol%) [Usta 2001]; D-erythro-urea-C16-ceramide (mtCDase, competitive inhibition, IC50: 0.33 mol%) [Usta 2001]; D-threo-ceramide (mt-CDase, IC50: 0.21 mol%) [Usta 2001]; L-erythro-ceramide (mt-CDase, IC50: 0.26 mol%) [Usta 2001]; L-threo-ceramide (mt-CDase, IC50: 0.11 mol%) [Usta 2001]; not inhibited by N-methyl-hexadecanoyl-ceramide, 1-O-methyl-hexadecanoyl-ceramide, 3-O-methyl-hexadecanoyl-ceramide, cis-D-erythro-hexadecanoyl-ceramide, 3-O-methyl-D-erythro-sphingosine, requirements for inhibition of mtCDase [Usta 2001]; N,N-dimethyl-D-erythro-sphingosine (mtCDase, weak inhibition) [Usta 2001]; N-methyl-D-erythro-sphingosine (mtCDase, IC50: 0.13 mol%) [Usta 2001]; 2-mercaptoethanol (inhibits both ceramidase and ceramide synthesis activity) [El Bawab 2001]; C16-ceramide (ceramide synthesis activity, 10 mol%, 50% inhibition) [El Bawab 2001]; cardiolipin (inhibits the ceramide synthesis activity: total inhibition at 2.5-5 mol%, activates the ceramidase activity, mechanism) [El Bawab 2001]; CuCl2 (ceramide synthesis activity, 1 mM, total inhibition) [El Bawab 2001]; dithiothreitol (inhibits both ceramidase and ceramide synthesis activity) [El Bawab 2001]; L-erythro-sphingosine (competitive inhibitor of ceramide synthesis activity) [El Bawab 2001]; lysophosphatidylcholine (ceramide synthesis activity, 10 mol%, moderate inhibition) [El Bawab 2001]; the ceramide synthesis activity is not inhibited in vitro and in cells by fuminosin B1, not inhibited by EDTA or ATP, both up to 10 mM [El Bawab 2001]; myristaldehyde (competitively inhibits the ceramide synthesis activity, 2.5-3 mol%, about 50% inhibition) [El Bawab 2001]
Inhibitors (-) in Rattus norvegicus: palmitaldehyde (ceramide synthesis activity, 2.5-3 mol%, about 50% inhibition) [El Bawab 2001]; phosphatidic acid (ceramide synthesis activity, 2.5-5 mol%, total inhibition) [El Bawab 2001]; phosphatidylcholine (ceramide synthesis activity, 10 mol%, moderate inhibition) [El Bawab 2001]; phosphatidylglycerol (ceramide synthesis activity, 10 mol%, moderate inhibition) [El Bawab 2001]; phosphatidylserine (ceramide synthesis activity, 10 mol%, moderate inhibition) [El Bawab 2001]; sphingomyelin (ceramide synthesis activity, 5 mol%, 50% inhibition) [El Bawab 2001]; ZnCl2 (ceramide synthesis activity, 1 mM, total inhibition) [El Bawab 2001]; Cu2+ (80% inhibition of 112 kDa CDase from kidney) [Mitsutake 2001]; Hg2+ (complete inhibition of 112 kDa CDase from kidney) [Mitsutake 2001]; EDTA, Mn2+ and Mg2+ have little effect on activity of 112 kDa CDase from kidney [Mitsutake 2001]; Triton X-100 (2fold activation at 0.1-0.2%, but inhibitory beyond the optimum concentration) [Mitsutake 2001]; Zn2+ (80% inhibition of 112 kDa CDase from kidney) [Mitsutake 2001]; Cu2+ (over 80% inhibition at 0.2 mM, reversible by EDTA) [Olsson 2004]; the enzyme is stable to trypsin and chymotrypsin exposure [Olsson 2004]; Zn2+ (over 90% inhibition at 0.2 mM, reversible by EDTA) [Olsson 2004]; 2-mercaptoethanol [Galadari 2006]; Cu2+ [Galadari 2006]; di-isopropyl fluorophosphate (the substrate protects against inhibition) [Galadari 2006]; dithiothreitol [Galadari 2006]; Fe2+ [Galadari 2006]; no inhibition by protease inhibitors such as aprotinin, PMSF, leupeptin, and pepstatin [Galadari 2006]; Zn2+ [Galadari 2006, Thayyullathil 2011]; siRNA [Zhu 2008]; D-erythro-2-(N-myristoylamino)-1-phenyl-1-propanol (inhibitor of alkaline ceramidase) [Novgorodov 2011]; N-oleoylethanolamine (inhibitor of acid ceramidase) [Novgorodov 2011]; urea-hexanoyl-ceramide [Novgorodov 2011]; 2-mercaptoethanol (more than 50% inhibition at 100 mM) [Thayyullathil 2011]; beta-D-octyl glucoside (almost complete inhibition at 1.5% (v/v)) [Thayyullathil 2011]; Cu2+ (about 80% inhibition at 10 mM) [Thayyullathil 2011]; dihydrosphingosine (inhibits enzyme activity by up to 40% at 0.25 mM) [Thayyullathil 2011]; dithiothreitol (80% inhibition at 100 mM) [Thayyullathil 2011]; EDTA (about 60% residual activity at 1 mM) [Thayyullathil 2011]; Fe3+ (almost complete inhibition at 10 mM) [Thayyullathil 2011]; Hg2+ (complete inhibition at 1 mM) [Thayyullathil 2011]; GMP, GDT, GTP, TDP, TTP, UDP, and UTP, ADP and AMP have no significant effects on the enzyme activity. S-1-P has no inhibitory effect [Thayyullathil 2011]
Inhibitors (-) in Rattus norvegicus: TMP (more than 95% inhibition at 12 mM) [Thayyullathil 2011]; UMP (more than 95% inhibition at 12 mM) [Thayyullathil 2011]; (1R,2R)-2-(N-tetradecanoylamino)-1-(4-nitrophenyl)-1,3-propanediol [Pizzirani 2013]; (1S,2R)-D-erythro-2-(N-myristoylamino)-1-phenyl-1-propanol [Pizzirani 2013]; 3-(cyclopropylmethyl)-5-fluoro-N-hexyl-2,4-dioxopyrimidine-1-carboxamide [Pizzirani 2013]; 3-benzoyl-5-fluoro-N-hexyl-2,4-dioxopyrimidine-1-carboxamide [Pizzirani 2013]; 3-ethyl-5-fluoro-N-hexyl-2,4-dioxopyrimidine-1-carboxamide [Pizzirani 2013]; 5-(benzyl(methyl)amino)-N-hexyl-2,4-dioxopyrimidine-1-carboxamide [Pizzirani 2013]; 5-chloro-N-hexyl-2,4-dioxo-3,4-dihydropyrimidine-1(2H)-carboxamide [Pizzirani 2013]; 5-cyano-N-hexyl-2,4-dioxo-3,4-dihydropyrimidine-1(2H)-carboxamide [Pizzirani 2013]; 5-ethyl-N-hexyl-2,4-dioxopyrimidine-1-carboxamide [Pizzirani 2013]; 5-fluoro-N-hexyl-2,4-dioxo-3,4-dihydropyrimidine-1(2H)-carboxamide [Pizzirani 2013]; 5-fluoro-N-hexyl-3-(2-methylpropanoyl)-2,4-dioxopyrimidine-1-carboxamide [Pizzirani 2013]; 5-fluoro-N-hexyl-3-methyl-2,4-dioxopyrimidine-1-carboxamide [Pizzirani 2013]; 5-fluoro-N-octyl-2,4-dioxopyrimidine-1-carboxamide [Pizzirani 2013]; 6-chloro-N-hexyl-2,4-dioxo-3,4-dihydropyrimidine-1(2H)-carboxamide [Pizzirani 2013]; carmofur [Pizzirani 2013]; ethyl 5-fluoro-3-(hexylcarbamoyl)-2,6-dioxopyrimidine-1-carboxylate [Pizzirani 2013]; isobutyl 5-fluoro-3-(hexylcarbamoyl)-2,6-dioxopyrimidine-1-carboxylate [Pizzirani 2013]; methyl 5-fluoro-3-(hexylcarbamoyl)-2,6-dioxopyrimidine-1-carboxylate [Pizzirani 2013]; methyl 5-fluoro-3-(octylcarbamoyl)-2,6-dioxopyrimidine-1-carboxylate [Pizzirani 2013]; synthesis and evaluation of a series of 2,4-dioxopyrimidine-1-carboxamides as acid ceramidase enzyme inhibitors, structural features of uracil derivatives that are critical for inhibition, overview. No inhibition by 7 and 27b, while 4o, 26 and 30 are unstable [Pizzirani 2013]; N-butyl-2,4-dioxopyrimidine-1-carboxamide [Pizzirani 2013]; N-heptyl-2,4-dioxopyrimidine-1-carboxamide [Pizzirani 2013]; N-hexyl-2,4-dioxo-3,4-dihydropyrimidine-1(2H)-carboxamide [Pizzirani 2013]; N-hexyl-2,4-dioxo-5-(trifluoromethyl)-3,4-dihydropyrimidine-1(2H)-carboxamide [Pizzirani 2013]; N-hexyl-2,4-dioxo-5-phenylpyrimidine-1-carboxamide [Pizzirani 2013]; N-hexyl-2,4-dioxohexahydropyrimidine-1-carboxamide [Pizzirani 2013]; N-hexyl-3-methyl-2,4-dioxopyrimidine-1-carboxamide [Pizzirani 2013]; N-hexyl-5,6-dimethyl-2,4-dioxo-3,4-dihydropyrimidine-1(2H)-carboxamide [Pizzirani 2013]
Inhibitors (-) in Rattus norvegicus: N-hexyl-5-(4-methylpiperazin-1-yl)-2,4-dioxopyrimidine-1-carboxamide [Pizzirani 2013]; N-hexyl-5-(hydroxymethyl)-2,4-dioxopyrimidine-1-carboxamide [Pizzirani 2013]; N-hexyl-5-bromo-2,4-dioxopyrimidine-1-carboxamide [Pizzirani 2013]; N-hexyl-5-iodo-2,4-dioxopyrimidine-1-carboxamide [Pizzirani 2013]; N-hexyl-5-methoxy-2,4-dioxopyrimidine-1-carboxamide [Pizzirani 2013]; N-hexyl-5-methyl-2,4-dioxo-3,4-dihydropyrimidine-1(2H)-carboxamide [Pizzirani 2013]; N-hexyl-5-methylamino-2,4-dioxopyrimidine-1-carboxamide [Pizzirani 2013]; N-hexyl-5-morpholino-2,4-dioxopyrimidine-1-carboxamide [Pizzirani 2013]; N-hexyl-N-methyl-2,4-dioxopyrimidine-1-carboxamide [Pizzirani 2013]; N-nonyl-2,4-dioxopyrimidine-1-carboxamide [Pizzirani 2013]; N-octyl-2,4-dioxo-5-(trifluoromethyl)pyrimidine-1-carboxamide [Pizzirani 2013]; N-octyl-2,4-dioxopyrimidine-1-carboxamide [Pizzirani 2013]; N-pentyl-2,4-dioxopyrimidine-1-carboxamide [Pizzirani 2013]; oleoylethanolamide [Pizzirani 2013]; 5-chloro-N-hexyl-2,4-dioxo-pyrimidine-1-carboxamide [Realini 2013]; 5-trifluoromethyl-N-hexyl-2,4-dioxo-pyrimidine-1-carboxamide [Realini 2013]; carmofur (a drug used in treatment of human colorectal cancers and a potent noncompetitive inhibitor in vivo active inhibitor of intracellular acid ceramidase activity) [Realini 2013]; N-hexyl-2,4-dioxo-pyrimidine-1-carboxamide [Realini 2013]; N-hexyl-5-methyl-2,4-dioxo-pyrimidine-1-carboxamide [Realini 2013]; 3-(6-phenylhexanoyl)-1,3-oxazolidin-2-one (above, pH and temperature not specified in the publication, 9.4% inhibition at 0.02 mM) [Li 2017]; 3-[4-(cyclohexyloxy)benzoyl]-1,3-oxazolidin-2-one (above, pH and temperature not specified in the publication, 18.3% inhibition at 0.02 mM) [Li 2017]; 3-[6-(3-chlorophenyl)hexanoyl]-1,3-oxazolidin-2-one (above, pH and temperature not specified in the publication, 14.7% inhibition at 0.02 mM) [Li 2017]; 3-[6-(4-hydroxyphenyl)hexanoyl]-1,3-oxazolidin-2-one (above, pH and temperature not specified in the publication, 4.9% inhibition at 0.02 mM) [Li 2017]
IC50 in Rattus norvegicus: 1 mM for Fe3+ (in 50 mM Tris (pH 7.5) containing 0.3% (v/v) Triton X-100, at 37°C) [Thayyullathil 2011]; 5 mM for Zn2+ (in 50 mM Tris (pH 7.5) containing 0.3% (v/v) Triton X-100, at 37°C) [Thayyullathil 2011]; 20 mM for EDTA (in 50 mM Tris (pH 7.5) containing 0.3% (v/v) Triton X-100, at 37°C) [Thayyullathil 2011]; 0.000004 mM for methyl 5-fluoro-3-(octylcarbamoyl)-2,6-dioxopyrimidine-1-carboxylate (pH 4.5, 37°C) [Pizzirani 2013]; 0.0000046 mM for 5-fluoro-N-octyl-2,4-dioxopyrimidine-1-carboxamide (pH 4.5, 37°C) [Pizzirani 2013]; 0.000007 mM for methyl 5-fluoro-3-(hexylcarbamoyl)-2,6-dioxopyrimidine-1-carboxylate (pH 4.5, 37°C) [Pizzirani 2013]; 0.000007 mM for N-octyl-2,4-dioxo-5-(trifluoromethyl)pyrimidine-1-carboxamide (pH 4.5, 37°C) [Pizzirani 2013]; 0.000012 mM for ethyl 5-fluoro-3-(hexylcarbamoyl)-2,6-dioxopyrimidine-1-carboxylate (pH 4.5, 37°C) [Pizzirani 2013]; 0.000012 mM for N-hexyl-2,4-dioxo-5-(trifluoromethyl)-3,4-dihydropyrimidine-1(2H)-carboxamide (pH 4.5, 37°C) [Pizzirani 2013]; 0.000013 mM for 5-fluoro-N-hexyl-3-methyl-2,4-dioxopyrimidine-1-carboxamide (pH 4.5, 37°C) [Pizzirani 2013]; 0.000016 mM for isobutyl 5-fluoro-3-(hexylcarbamoyl)-2,6-dioxopyrimidine-1-carboxylate (pH 4.5, 37°C) [Pizzirani 2013]; 0.000018 mM for 3-ethyl-5-fluoro-N-hexyl-2,4-dioxopyrimidine-1-carboxamide (pH 4.5, 37°C) [Pizzirani 2013]; 0.00002 mM for 3-benzoyl-5-fluoro-N-hexyl-2,4-dioxopyrimidine-1-carboxamide (pH 4.5, 37°C) [Pizzirani 2013]; 0.000021 mM for 5-fluoro-N-hexyl-3-(2-methylpropanoyl)-2,4-dioxopyrimidine-1-carboxamide (pH 4.5, 37°C) [Pizzirani 2013]; 0.000029 mM for 5-fluoro-N-hexyl-2,4-dioxo-3,4-dihydropyrimidine-1(2H)-carboxamide (pH 4.5, 37°C) [Pizzirani 2013]; 0.000029 mM for carmofur (pH and temperature not specified in the publication) [Pizzirani 2013, Realini 2013]; 0.0000325 mM for N-heptyl-2,4-dioxopyrimidine-1-carboxamide (pH 4.5, 37°C) [Pizzirani 2013]; 0.000051 mM for N-hexyl-5-bromo-2,4-dioxopyrimidine-1-carboxamide (pH 4.5, 37°C) [Pizzirani 2013]; 0.000053 mM for N-hexyl-3-methyl-2,4-dioxopyrimidine-1-carboxamide (pH 4.5, 37°C) [Pizzirani 2013]; 0.000061 mM for 3-(cyclopropylmethyl)-5-fluoro-N-hexyl-2,4-dioxopyrimidine-1-carboxamide (pH 4.5, 37°C) [Pizzirani 2013]; 0.000067 mM for 5-chloro-N-hexyl-2,4-dioxo-3,4-dihydropyrimidine-1(2H)-carboxamide (pH 4.5, 37°C) [Pizzirani 2013]; 0.000147 mM for N-hexyl-5-iodo-2,4-dioxopyrimidine-1-carboxamide (pH 4.5, 37°C) [Pizzirani 2013]; 0.000177 mM for N-hexyl-2,4-dioxo-5-phenylpyrimidine-1-carboxamide (pH 4.5, 37°C) [Pizzirani 2013]
IC50 in Rattus norvegicus: 0.000283 mM for N-octyl-2,4-dioxopyrimidine-1-carboxamide (pH 4.5, 37°C) [Pizzirani 2013]; 0.000417 mM for N-hexyl-5-(hydroxymethyl)-2,4-dioxopyrimidine-1-carboxamide (pH 4.5, 37°C) [Pizzirani 2013]; 0.000426 mM for N-hexyl-2,4-dioxo-3,4-dihydropyrimidine-1(2H)-carboxamide (pH 4.5, 37°C) [Pizzirani 2013]; 0.000464 mM for N-nonyl-2,4-dioxopyrimidine-1-carboxamide (pH 4.5, 37°C) [Pizzirani 2013]; 0.000733 mM for 5-ethyl-N-hexyl-2,4-dioxopyrimidine-1-carboxamide (pH 4.5, 37°C) [Pizzirani 2013]; 0.000875 mM for N-hexyl-5-morpholino-2,4-dioxopyrimidine-1-carboxamide (pH 4.5, 37°C) [Pizzirani 2013]; 0.0011 mM for N-hexyl-5-methoxy-2,4-dioxopyrimidine-1-carboxamide (pH 4.5, 37°C) [Pizzirani 2013]; 0.0014 mM for N-hexyl-5-(4-methylpiperazin-1-yl)-2,4-dioxopyrimidine-1-carboxamide (pH 4.5, 37°C) [Pizzirani 2013]; 0.00146 mM for N-hexyl-5-methyl-2,4-dioxo-3,4-dihydropyrimidine-1(2H)-carboxamide (pH 4.5, 37°C) [Pizzirani 2013]; 0.0021 mM for N-pentyl-2,4-dioxopyrimidine-1-carboxamide (pH 4.5, 37°C) [Pizzirani 2013]; 0.0034 mM for N-hexyl-5-methylamino-2,4-dioxopyrimidine-1-carboxamide (pH 4.5, 37°C) [Pizzirani 2013]; 0.0055 mM for 5-(benzyl(methyl)amino)-N-hexyl-2,4-dioxopyrimidine-1-carboxamide (pH 4.5, 37°C) [Pizzirani 2013]; 0.0085 mM for N-butyl-2,4-dioxopyrimidine-1-carboxamide (pH 4.5, 37°C) [Pizzirani 2013]; 0.000012 mM for 5-trifluoromethyl-N-hexyl-2,4-dioxo-pyrimidine-1-carboxamide (pH and temperature not specified in the publication) [Realini 2013]; 0.000067 mM for 5-chloro-N-hexyl-2,4-dioxo-pyrimidine-1-carboxamide (pH and temperature not specified in the publication) [Realini 2013]; 0.000426 mM for N-hexyl-2,4-dioxo-pyrimidine-1-carboxamide (pH and temperature not specified in the publication) [Realini 2013]; 0.0015 mM for N-hexyl-5-methyl-2,4-dioxo-pyrimidine-1-carboxamide (pH and temperature not specified in the publication) [Realini 2013]; 0.000009 mM for 3-[6-(3-chlorophenyl)hexanoyl]-1,3-oxazolidin-2-one (above, pH and temperature not specified in the publication) [Li 2017]; 0.000061 mM for 3-[6-(4-hydroxyphenyl)hexanoyl]-1,3-oxazolidin-2-one (above, pH and temperature not specified in the publication) [Li 2017]; 0.000092 mM for 3-[4-(cyclohexyloxy)benzoyl]-1,3-oxazolidin-2-one (above, pH and temperature not specified in the publication) [Li 2017]; 0.00027 mM for 3-(6-phenylhexanoyl)-1,3-oxazolidin-2-one (above, pH and temperature not specified in the publication) [Li 2017]
KM in Rattus norvegicus: 0.2 mM for sphingosine [Gatt 1966]; 0.3 mM for ceramide [Gatt 1966]; kinetic data for the ceramide synthesis reaction, random sequential kinetic mechanism [El Bawab 2001]; 0.066 mM for palmitoyl-sphingosine (pH 8.0, 37°C) [Olsson 2004]; 0.0714 mM for octanoyl-sphingosine (pH 8.0, 37°C) [Olsson 2004]; Michaelis-Menten kinetics [Realini 2013]
Specific activity in Rattus norvegicus: 2.89 µmol/min/mg [Bawab 1999]; 1.91 µmol/min/mg (pH 7.5, 37°C, 112 kDa CDase from kidney, hydrolysis of 4-nitrobenzo-2-oxa-1,3-diazoyl-N-dodecanoylsphingosine) [Mitsutake 2001]; 0.00844 µmol/min/mg (mutant H177A) [Inoue 2009]; 0.00944 µmol/min/mg (mutant R238A) [Inoue 2009]; 0.0104 µmol/min/mg (mutant Y560A) [Inoue 2009]; 0.0129 µmol/min/mg (wild type) [Inoue 2009]; 1.1 µmol/min/mg (non-purified enzyme, at pH 7.5 and 37°C) [Thayyullathil 2011]; 16720 µmol/min/mg (after 15134fold purification, at pH 7.5 and 37°C) [Thayyullathil 2011]
Function in Rattus norvegicus: physiological function (synthesis of sphingosine is essential for oxidative stress-induced apoptosis of photoreceptors, pathway regulation, overview) [Abrahan 2010]; physiological function (neutral ceramidase is a key participant of ceramide formation in liver mitochondria. The reverse activity of neutral ceramidase contributes to sphingolipid homeostasis in this organelle in vivo. The enzyme contributes to the overall ceramide profile of liver mitochondria at basal conditions in vivo) [Novgorodov 2011]; evolution (ceramidases are classified into three distinct groups, acid (Asah1), neutral (Asah2), and alkaline (Asah3) CDases, based on their primary structure and optimum pH. Acid CDase catabolizes ceramide in lysosomes and is found only in vertebrates. In contrast, the distribution of neutral and alkaline CDases is broad, with both being found in species ranging from lower eukaryotes to mammals; however, only neutral CDase is found in prokaryotes, including some pathogenic bacteria. Neutral CDase is thought to have gained a specific domain (mucin box) in the N-terminal region after the vertebrate split, allowing the enzyme to be stably expressed at the plasmamembrane as a type II membrane protein. Molecular evolution of neutral ceramidase acquiring a mucin box, overview) [Ito 2014]; enzyme structure-function relationship, homology modeling of the enzymes using Pseudomonas CDase as the template, overview. The enzyme contains a signal/anchor sequence and a mucin box [Ito 2014]; malfunction (inhibition of acid ceramidase activity sensitizes tumor cells to the effects of antineoplastic agents and radiation) [Realini 2013]; physiological function (acid ceramidase is a cysteine amidase that hydrolyses the proapoptotic lipid ceramide, and is abnormally high in several human tumors, which is suggestive of a role in chemoresistance. The enzyme is involved in the regulation of ceramide levels in cells and modulates the ability of this lipid messenger to influence the survival, growth and death of tumor cells) [Realini 2013]; evolution (distant homologues from nCDase are found in taxa all over evolution reinforcing a crucial role for ceramide) [Coant 2019]; malfunction (NS-1 cell nCDase-containing exosomes block apoptosis induced by palmitate) [Coant 2019]; physiological function (nCDase regulates the levels of bioactive sphingolipid metabolites in the intestinal tract. Exosomes expressing nCDase can protect INS-1 cells or rat primary Langerhans islets against apoptosis induced by high dose cytokines) [Coant 2019]
Localisation in Rattus norvegicus: mitochondrion [Usta 2001, Novgorodov 2011, Coant 2019]; membrane (membrane-bound, brain) [El Bawab 2001]; endoplasmic reticulum (Myc-tagged CDase expressed in HEK-239 cells, a 113 kDa endoplasmic reticulum-form matures into a 133 kDa CDase during processing in the Golgi apparatus) [Mitsutake 2001]; endosome (CDase is distributed with late endosomes/lysosomes in hepatocytes) [Mitsutake 2001]; Golgi apparatus (Myc-tagged CDase expressed in HEK-239 cells, a 113 kDa endoplasmic reticulum-form matures into a 133 kDa CDase during processing in the Golgi apparatus) [Mitsutake 2001]; lysosome (CDase is distributed with late endosomes/lysosomes in hepatocytes) [Mitsutake 2001]; membrane (membrane-bound, 112 kDa-form, mainly localized at the apical membrane of proximal tubules, distal tubules and collecting ducts of kidney, microsome, sequence contains one possible transmembrane domain) [Mitsutake 2001]; microsome (kidney, microsomal fraction contains a large amount of membrane-bound 112 kDa neutral CDase) [Mitsutake 2001]; endoplasmic reticulum (113 kDa developing form, enzyme which is truncated at the C-terminus by four amino acids is retained in the endoplasmic reticulum and rapidly degraded without transportation to the Golgi apparatus) [Tani 2004]; Golgi apparatus (133 kDa mature form) [Tani 2004]; subcellular localization of wild-type and several C-terminal truncated CDases [Tani 2004]; plasma membrane (wild-type CDase is located at plasma membranes) [Tani 2004]; brush border [Olsson 2004]; microvillar membrane [Duan 2007a]; membrane [Thayyullathil 2011]; endoplasmic reticulum (a rat neutral CDase-GFP chimera protein, with GFP fused to the COOH terminus of the enzyme, is distributed in the ER/Golgi compartments and the plasma membrane of HEK293 cells) [Ito 2014]; Golgi apparatus (a rat neutral CDase-GFP chimera protein, with GFP fused to the COOH terminus of the enzyme, is distributed in the ER/Golgi compartments and the plasma membrane of HEK293 cells) [Ito 2014]; lysosome (of hepatocytes) [Ito 2014]; membrane (membrane topology of rat neutral CDase, overview. A rat neutral CDase-GFP chimera protein, with GFP fused to the COOH terminus of the enzyme, is distributed in the ER/Golgi compartments and the plasma membrane of HEK293 cells) [Ito 2014]; the cell-surface expression of CDase is strongly inhibited by brefeldin A or treatment at 5°C, neutral and alkaline enzyme membrane topology, overview [Ito 2014]; plasma membrane (a rat neutral CDase-GFP chimera protein, with GFP fused to the COOH terminus of the enzyme, is distributed in the ER/Golgi compartments and the plasma membrane of HEK293 cells. The CDase is transported to the plasma membrane through the classical ER/Golgi pathway) [Ito 2014]
Localisation in Rattus norvegicus: intracellular [Pizzirani 2013]; endosome [Coant 2019]; Golgi apparatus [Coant 2019]; microsome [Coant 2019]; plasma membrane [Coant 2019]; lysosome [Li 2017]
Source tissue in Rattus norvegicus: brain [Gatt 1966, Bawab 1999, Usta 2001, El Bawab 2001, Galadari 2006, Thayyullathil 2011, Realini 2013, Coant 2019]; brain (high CDase expression) [Mitsutake 2001]; heart (high CDase expression) [Mitsutake 2001]; kidney (high CDase expression, enzyme is mainly localized at the apical membrane of proximal tubules, distal tubules and collecting ducts, enzyme is enriched in the raft microdomains with cholesterol and GM1 ganglioside) [Mitsutake 2001]; liver (low CDase expression, enzyme is distributed with late endosomes/lysosomes in hepatocytes) [Mitsutake 2001]; gut (lumen) [Olsson 2004]; small intestine (mucosa, the enzyme is exposed at the brush border) [Olsson 2004]; intestine (neutral ceramidase activities both in the intestinal mucosa and content are reduced by bile diversion. The presence of bile salts is important for maintaining high intraluminal levels of neutral ceramidase) [Duan 2007a]; INS-1 cell [Zhu 2008, Coant 2019]; neuron [Abrahan 2010]; photoreceptor [Abrahan 2010]; retina [Abrahan 2010]; liver [Novgorodov 2011, Coant 2019]; brain (high expression level of neutral ceramidase) [Ito 2014]; endothelial cell [Ito 2014]; hepatocyte (in rat hepatocytes, neutral CDase signals appear as many foci distributed throughout the cytoplasm partially co-localizing with the LPG85 signal, a marker for lysosomes/late endosomes) [Ito 2014]; kidney (high expression level of neutral ceramidase, at the top of themicrovilli in proximal tubule cells) [Ito 2014]; neutral ceramidase is ubiquitously expressed in various mammalian tissues [Ito 2014]; small intestine (high expression level of neutral ceramidase) [Ito 2014]; colon [Coant 2019]; H4-II-E-C3 cell [Coant 2019]; heart [Coant 2019]; hepatocyte [Coant 2019]; kidney [Coant 2019]; lung [Coant 2019]; MEF cell (mouse embryonic fibroblast) [Coant 2019]; neuroblastoma cell [Coant 2019]; pancreatic beta cell [Coant 2019]; pancreatic islet [Coant 2019]; SH-SY5Y cell [Coant 2019]; small intestine [Coant 2019]
Post-translational modification in Rattus norvegicus: glycoprotein (112 kDa CDase from kidney, highly N-glycosylated, sequence contains 9 putative N-glycosylation sites, the N-glycosylation process is indispensable for enzyme activity) [Mitsutake 2001]; glycoprotein [Tani 2004, Olsson 2004, Thayyullathil 2011]; glycoprotein (the enzyme contains N-glycan and O-glycan) [Ito 2014]

References:
[Gatt 1966] Gatt, S. Enzymatic hydrolysis of sphingolipids. I. Hydrolysis and synthesis of ceramides by an enzyme from rat brain (1966), J. Biol. Chem., 241, 3724-3730.
[Bawab 1999] Bawab, S.E; Bielawska, A.; Hannun, Y.A. Purification and characterization of a membrane-bound nonlysosomal ceramidase from rat brain (1999), J. Biol. Chem., 274, 27948-27955.
[Usta 2001] Usta, J.; El Bawab, S.; Roddy, P.; Szulc, Z.M.; Yusuf; Hannun, A.; Bielawska, A. Structural requirements of ceramide and sphingosine based inhibitors of mitochondrial ceramidase (2001), Biochemistry, 40, 9657-9668.
[El Bawab 2001] El Bawab, S.; Birbes, H.; Roddy, P.; Szulc, Z.M.; Bielawska, A.; Hannun, Y.A. Biochemical characterization of the reverse activity of rat brain ceramidase. A CoA-independent and fumonisin B1-insensitive ceramide synthase (2001), J. Biol. Chem., 276, 16758-16766.
[Mitsutake 2001] Mitsutake, S.; Tani, M.; Okino, N.; Mori, K.; Ichinose, S.; Omori, A.; Iida, H.; Nakamura, T.; Ito, M. Purification, characterization, molecular cloning, and subcellular distribution of neutral ceramidase of rat kidney (2001), J. Biol. Chem., 276, 26249-26259.
[Tani 2004] Tani, M.; Okino, N.; Sueyoshi, N.; Ito, M. Conserved amino acid residues in the COOH-terminal tail are indispensable for the correct folding and localization and enzyme activity of neutral ceramidase (2004), J. Biol. Chem., 279, 29351-29358.
[Olsson 2004] Olsson, M.; Duan, R.D.; Ohlsson, L.; Nilsson, A. Rat intestinal ceramidase: purification, properties, and physiological relevance (2004), Am. J. Physiol. Gastrointest. Liver Physiol., 287, G929-G937.
[Galadari 2006] Galadari, S.; Wu, B.X.; Mao, C.; Roddy, P.; El Bawab, S.; Hannun, Y.A. Identification of a novel amidase motif in neutral ceramidase (2006), Biochem. J., 393, 687-695.
[Duan 2007a] Duan, R.D.; Verkade, H.J.; Cheng, Y.; Havinga, R.; Nilsson, A. Effects of bile diversion in rats on intestinal sphingomyelinases and ceramidase (2007), Biochim. Biophys. Acta, 1771, 196-201.
[Zhu 2008] Zhu, Q.; Jin, J.F.; Shan, X.H.; Liu, C.P.; Mao, X.D.; Xu, K.F.; Liu, C. Chronic activation of neutral ceramidase protects beta-cells against cytokine-induced apoptosis (2008), Acta Pharmacol. Sin., 29, 593-599.
[Inoue 2009] Inoue, T.; Okino, N.; Kakuta, Y.; Hijikata, A.; Okano, H.; Goda, H.M.; Tani, M.; Sueyoshi, N.; Kambayashi, K.; Matsumura, H.; Kai, Y.; Ito, M. Mechanistic insights into the hydrolysis and synthesis of ceramide by neutral ceramidase (2009), J. Biol. Chem., 284, 9566-9577.
[Abrahan 2010] Abrahan, C.E.; Miranda, G.E.; Agnolazza, D.L.; Politi, L.E.; Rotstein, N.P. Synthesis of sphingosine is essential for oxidative stress-induced apoptosis of photoreceptors (2010), Invest. Ophthalmol. Vis. Sci., 51, 1171-1180.
[Novgorodov 2011] Novgorodov, S.A.; Wu, B.X.; Gudz, T.I.; Bielawski, J.; Ovchinnikova, T.V.; Hannun, Y.A.; Obeid, L.M. Novel pathway of ceramide production in mitochondria: thioesterase and neutral ceramidase produce ceramide from sphingosine and acyl-CoA (2011), J. Biol. Chem., 286, 25352-25362.
[Thayyullathil 2011] Thayyullathil, F.; Chathoth, S.; Hago, A.; Patel, M.; Szulc, Z.M.; Hannun, Y.; Galadari, S. Purification and characterization of a second type of neutral ceramidase from rat brain: a second more hydrophobic form of rat brain ceramidase (2011), Biochim. Biophys. Acta, 1811, 242-252.
[Ito 2014] Ito, M.; Okino, N.; Tani, M. New insight into the structure, reaction mechanism, and biological functions of neutral ceramidase (2014), Biochim. Biophys. Acta, 1841, 682-691.
[Pizzirani 2013] Pizzirani, D.; Pagliuca, C.; Realini, N.; Branduardi, D.; Bottegoni, G.; Mor, M.; Bertozzi, F.; Scarpelli, R.; Piomelli, D.; Bandiera, T. Discovery of a new class of highly potent inhibitors of acid ceramidase: synthesis and structure-activity relationship (SAR) (2013), J. Med. Chem., 56, 3518-3530.
[Realini 2013] Realini, N.; Solorzano, C.; Pagliuca, C.; Pizzirani, D.; Armirotti, A.; Luciani, R.; Costi, M.P.; Bandiera, T.; Piomelli, D. Discovery of highly potent acid ceramidase inhibitors with in vitro tumor chemosensitizing activity (2013), Sci. Rep., 3, 1035.
[Coant 2019] Coant, N.; Hannun, Y.A. Neutral ceramidase advances in mechanisms, cell regulation, and roles in cancer (2019), Adv. Biol. Regul., 71, 141-146 .
[Li 2017] Li, Y.; Chen, Q.; Yang, L.; Li, Y.; Zhang, Y.; Qiu, Y.; Ren, J.; Lu, C. Identification of highly potent N-acylethanolamine acid amidase (NAAA) inhibitors optimization of the terminal phenyl moiety of oxazolidone derivatives (2017), Eur. J. Med. Chem., 139, 214-221 .